MNXR198737: RXN-11070.c

Reaction: dTDP-beta-L-rhamnose + N-acetyl-alpha-D-glucosaminyl-1-diphospho-trans,octa-cis-decaprenol = alpha-L-rhamnosyl-(1->3)-N-acetyl-alpha-D-glucosaminyl-diphospho-trans,octa-cis-decaprenol + dTDP + H(+)
Mass and charge balanced.
EC numbers: 2.4.1.-; 2.4.1.289 (N-acetylglucosaminyl-diphospho-decaprenol L-rhamnosyltransferase)

The same reaction in each source database:
- MetaCyc RXN-11070: dTDP-beta-L-rhamnose + N-acetyl-alpha-D-glucosaminyl-diphospho-trans,octacis-decaprenol => dTDP + alpha-L-rhamnopyranosyl-(1->3)-N-acetyl-alpha-D-glucosaminyl-diphospho-trans,octacis-decaprenol + H+
- Rhea 34487: N-acetyl-alpha-D-glucosaminyl-1-diphospho-trans,octa-cis-decaprenol + dTDP-beta-L-rhamnose = alpha-L-rhamnosyl-(1->3)-N-acetyl-alpha-D-glucosaminyl-diphospho-trans,octa-cis-decaprenol + dTDP + H(+)
- ModelSEED rxn21371 (RXN-11070.c): dTDP-rhamnose + GlcNAc-PP-C50 = dTDP + Rha-GlcNAc-P-P-C50
- ModelSEED rxn40062 (dTDP-6-deoxy-beta-L-mannose:N-acetyl-alpha-D-glucosaminyl-diphospho-trans,octacis-decaprenol 3-alpha-L-rhamnosyltransferase): dTDP-rhamnose + N-Acetyl-alpha-D-glucosaminyl-diphospho-trans,octacis-decaprenol = dTDP + alpha-L-Rhamnopyranosyl-(1->3)-N-acetyl-alpha-D-glucosaminyl-diphospho-trans,octacis-decaprenol
